CAMK1: pathway-derived functional interactions
Reactome functional interaction network. Organism: Homo sapiens.

- CAMK1 acts on [catalysis] ARHGEF7, GIT1.
- CAMK1 is acted on by [catalysis] CAMKK1, CAMKK2, PPM1F.
- CAMK1 is functionally linked, without direction, to [same complex, same reaction] CALM3.